Regulator: Complement C1q
Type: complex
Organism: Homo sapiens
Identifier: SIGNOR-C308
Members: C1QA, C1QB, C1QC

Targets:
Complement C1q (complex) is a component of Complement C1 complex (complex). PMID 29449492